MNXR184730: glucosinolate gamma-glutamyl hydrolase

Reaction: L-glutamate (MNXM741173) + (Z)-1-(L-cysteinylglycin-S-yl)-N-hydroxy-2-(4-hydroxyphenyl)ethan-1-imine (MNXM818489) = (Z)-1-(glutathion-S-yl)-N-hydroxy-2-(4-hydroxyphenyl)ethan-1-imine (MNXM818488) + H2O (WATER)
Mass and charge balanced.
Compounds:
- L-glutamate (MNXM741173; chebi:29985), C5H8NO4, charge -1, SMILES [NH3+][C@@H](CCC(=O)[O-])C(=O)[O-]
- (Z)-1-(L-cysteinylglycin-S-yl)-N-hydroxy-2-(4-hydroxyphenyl)ethan-1-imine (MNXM818489; metacycM:CPD-20052), C13H17N3O5S, charge 0, SMILES [NH3+][C@@H](CS/C(CC1=CC=C(O)C=C1)=N\O)C(=O)NCC(=O)[O-]
- (Z)-1-(glutathion-S-yl)-N-hydroxy-2-(4-hydroxyphenyl)ethan-1-imine (MNXM818488; metacycM:CPD-20051), C18H23N4O8S, charge -1, SMILES [NH3+][C@@H](CCC(=O)N[C@@H](CS/C(CC1=CC=C(O)C=C1)=N\O)C(=O)NCC(=O)[O-])C(=O)[O-]
- H2O (WATER; mnx:WATER), H2O, charge 0, SMILES [H]O[H]
EC numbers: 3.4.19.16 (glucosinolate gamma-glutamyl hydrolase)

The same reaction in each source database:
- MetaCyc RXN-18759: (Z)-1-(glutathion-S-yl)-N-hydroxy-2-(4-hydroxyphenyl)ethan-1-imine + H2O => (Z)-1-(L-cysteinylglycin-S-yl)-N-hydroxy-2-(4-hydroxyphenyl)ethan-1-imine + L-glutamate
- ModelSEED rxn42649: H2O + (E)-1-(glutathion-S-yl)-N-hydroxy-2-(4-hydroxyphenyl)ethan-1-imine = L-Glutamate + (E)-1-(L-cysteinylglycin-S-yl)-N-hydroxy-2-(4-hydroxyphenyl)ethan-1-imine
